Reaction: dGDP [side 1] = dGDP [side 2]
Mass and charge balanced. Transport between compartments.
Compounds:
- dGDP (MNXM436; chebi:58595), C10H12N5O10P2, charge -3, SMILES NC1=NC2=C(N=CN2[C@H]2C[C@H](O)[C@@H](COP(=O)([O-])OP(=O)([O-])[O-])O2)C(=O)N1

The same reaction in each source database:
- BiGG: DGDP C10H12N5O10P2 [endoplasmic reticulum] = DGDP C10H12N5O10P2 [cytosol]
- BiGG: DGDP C10H12N5O10P2 [nucleus] = DGDP C10H12N5O10P2 [cytosol]
- ModelSEED: dGDP [inside] = dGDP [outside]
- ModelSEED: dGDP [outside] = dGDP [inside]

Names: Dgdp transport; DGDP nuclear transport; dGDP nuclear transport; DGDPtn; dGDP transport; TRANS-RXNAVI-26378.ce.brachyexp.DGDP_DGDP

Source identifiers: BiGG DGDPter, BiGG DGDPtn, ModelSEED rxn09818, ModelSEED rxn29330
MetaNetX MNXR97314
